IMP biosynthesis via de novo pathway in Staphylococcus carnosus (strain TM300)

Class: Purine metabolism

Sub-pathway: 5-amino-1-(5-phospho-D-ribosyl)imidazole from N(2)-formyl-N(1)-(5-phospho-D-ribosyl)glycinamide
Step 1 of 2: Phosphoribosylformylglycinamidine synthase subunit PurL, gene purL (Sca_0691), UniProt B9DQ38, EC 6.3.5.3
  N(2)-formyl-N(1)-(5-phospho-beta-D-ribosyl)glycinamide + L-glutamine + ATP + H2O = 2-formamido-N(1)-(5-O-phospho-beta-D-ribosyl)acetamidine + L-glutamate + ADP + phosphate + H(+) [RHEA:17129]
  Location: Cytoplasm
  Function: Part of the phosphoribosylformylglycinamidine synthase complex involved in the purines biosynthetic pathway. Catalyzes the ATP-dependent conversion of formylglycinamide ribonucleotide (FGAR) and glutamine to yield formylglycinamidine ribonucleotide (FGAM) and glutamate. The FGAM synthase complex is composed of three subunits. PurQ produces an ammonia molecule by converting glutamine to glutamate. PurL transfers the ammonia molecule to FGAR to form FGAM in an ATP-dependent manner. PurS interacts with PurQ and PurL and is thought to assist in the transfer of the ammonia molecule from PurQ to PurL.
  Evidence for the pathway: by sequence model
Step 2 of 2: Phosphoribosylformylglycinamidine cyclo-ligase, gene purM (Sca_0693), UniProt B9DQ40, EC 6.3.3.1
  2-formamido-N(1)-(5-O-phospho-beta-D-ribosyl)acetamidine + ATP = 5-amino-1-(5-phospho-beta-D-ribosyl)imidazole + ADP + phosphate + H(+) [RHEA:23032]
  Location: Cytoplasm
  Evidence for the pathway: by sequence model

Sub-pathway: 5-amino-1-(5-phospho-D-ribosyl)imidazole-4-carboxamide from 5-amino-1-(5-phospho-D-ribosyl)imidazole-4-carboxylate
Step 1 of 2: Phosphoribosylaminoimidazole-succinocarboxamide synthase, gene purC (Sca_0688), UniProt B9DQ35, EC 6.3.2.6
  5-amino-1-(5-phospho-D-ribosyl)imidazole-4-carboxylate + L-aspartate + ATP = (2S)-2-[5-amino-1-(5-phospho-beta-D-ribosyl)imidazole-4-carboxamido]succinate + ADP + phosphate + 2 H(+) [RHEA:22628]
  Evidence for the pathway: by sequence model

Sub-pathway: 5-formamido-1-(5-phospho-D-ribosyl)imidazole-4-carboxamide from 5-amino-1-(5-phospho-D-ribosyl)imidazole-4-carboxamide (10-formyl THF route)
Step 1 of 1: Bifunctional purine biosynthesis protein PurH, gene purH (Sca_0695), UniProt B9DQ42, EC 2.1.2.3, 3.5.4.10
  (6R)-10-formyltetrahydrofolate + 5-amino-1-(5-phospho-beta-D-ribosyl)imidazole-4-carboxamide = 5-formamido-1-(5-phospho-D-ribosyl)imidazole-4-carboxamide + (6S)-5,6,7,8-tetrahydrofolate [RHEA:22192]
  IMP + H2O = 5-formamido-1-(5-phospho-D-ribosyl)imidazole-4-carboxamide [RHEA:18445]
  Evidence for the pathway: by sequence model

Sub-pathway: IMP from 5-formamido-1-(5-phospho-D-ribosyl)imidazole-4-carboxamide
Step 1 of 1: Bifunctional purine biosynthesis protein PurH, gene purH (Sca_0695), UniProt B9DQ42, EC 2.1.2.3, 3.5.4.10
  (6R)-10-formyltetrahydrofolate + 5-amino-1-(5-phospho-beta-D-ribosyl)imidazole-4-carboxamide = 5-formamido-1-(5-phospho-D-ribosyl)imidazole-4-carboxamide + (6S)-5,6,7,8-tetrahydrofolate [RHEA:22192]
  IMP + H2O = 5-formamido-1-(5-phospho-D-ribosyl)imidazole-4-carboxamide [RHEA:18445]
  Evidence for the pathway: by sequence model
